CD99
Organism: Homo sapiens
Source: CellChatDB complex, pathway

Members (4):
- CD99, CD99L2, PILRA, PILRB